Flt1 (MGI:MGI:95558)
GO-CAM causal activity model. Organism: Mus musculus.

Annotated activities:
- Flt1 has identical protein binding; input Flt1 [PMID 11591653]
- Flt1 acts causally upstream of or within branching involved in blood vessel morphogenesis [PMID 14982871]
- Flt1 acts causally upstream of or within angiogenesis [PMID 14982871]
- Flt1 acts causally upstream of or within post-embryonic camera-type eye morphogenesis [PMID 22426483]
- Flt1 acts causally upstream of or within cell migration (occurs in embryo; results in movement of early embryonic cell (metazoa)) [PMID 15601856]
- Flt1 acts causally upstream of or within positive regulation of hematopoietic progenitor cell differentiation [PMID 18772315]
- Flt1 acts causally upstream of or within vascular endothelial growth factor receptor signaling pathway [PMID 8356051]
- Flt1 acts causally upstream of or within response to hypoxia [PMID 18772315]
- Flt1 acts causally upstream of or within sprouting angiogenesis [PMID 19758562]
- Flt1 has vascular endothelial growth factor receptor activity [PMID 8356051]
Other statements:
- Flt1 (located in extracellular region) [PMID 25184477]
- Flt1 (located in nucleus (part of bone marrow cell)) [PMID 22886301]
- Flt1 (part of signaling receptor complex) [PMID 23382219]